Organism: Xanthomonas axonopodis pv. citri str. 306
Source: CollecTF

Repressed targets (2):
- XAC1739: site TTAGTAGTAATACTACTAA at NC_003919.1:1999055-1999073, DNAse footprinting, EMSA, Luciferase reporter assay, Northern blot, Site directed mutagenesis, PMID 12471445
- XAC1196: site TGTACAAATGTACA at NC_003919.1:1362285-1362298, EMSA, Luciferase reporter assay, Site directed mutagenesis, Visual sequence inspection, PMID 18437426

Regulon: LexA regulon
Regulator gene: P60511
